dTMP transport via diffusion in an organism that the file does not name
Subsystem of OptFlux repository model iAK692, a genome-scale metabolic model of an organism that the file does not name. It holds 2 reactions.

reaction | equation | compartment | EC | gene rule | PMID
dTMPtex | dTMP [cytosol] ⇌ dTMP [extra_organism] | several | - | - | - Closed in the default model.
Boundary reactions, extra_organism, closed by default: dTMP.